# Edetic acid (NF/INN)
KEGG drug D00052
Also called: EDTA; Versene acid (TN)

Properties
* Formula: C10H16N2O8
* Exact mass: 292.0907
* Mol weight: 292.24

Efficacy
* Chelating agent (metal)

Class
* Vitamin and mineral
* DG01692  Chelator

Classification
* Anatomical Therapeutic Chemical (ATC) classification > V VARIOUS > V03 ALL OTHER THERAPEUTIC PRODUCTS > V03A ALL OTHER THERAPEUTIC PRODUCTS > V03AB Antidotes > V03AB03 Edetates
* Drug groups > Vitamin and mineral > DG01692  Chelator > DG01152  Edetate

Comment
* Same as: C00284
* ATC code: V03AB03
* Chemical structure group: DG01152
* Product (DG01152): D03943<JP/US>

Cross-references
* CAS: 60-00-4
* PubChem: 7847120
* PDB-CCD: EDT[PDBj]
* LigandBox: D00052
* NIKKAJI: J4.406G
